Sco-GEM: L-ascorbate biosynthesis II (L-gulose pathway)
Organism: Streptomyces coelicolor A3(2)
1 reaction and 1 gene.
The model file names no subsystems; reactions are grouped by the subsystem or pathway that their identifiers have in BiGG, VMH, KEGG or MetaCyc, so a group may be only a fragment of its pathway.

reaction | equation | compartment | EC | gene rule | PMID
L-gulono-1,4-lactone dehydrogenase | 2 Ferricytochrome c + L-gulono-1,4-lactone → L-ascorbate + 2 Ferrocytochrome c + 3 H+ | cytoplasm | - | G_SCO5857 | -